Cr2: innate immunity interactions
Curated in InnateDB. Organism: Mus musculus.

- Nfat5 physically associates with Cr2 promoter (physical association; Cr2 DNA). chromatin immunoprecipitation assay, B cell, spleen, PMID 17513763
- Nfatc1 physically associates with Cr2 promoter (physical association; Cr2 DNA). chromatin immunoprecipitation assay, B cell, spleen, PMID 17513763
- Nfatc2 physically associates with Cr2 intron (physical association; Cr2 DNA). chromatin immunoprecipitation assay, B cell, spleen, PMID 17513763
- Nfatc3 physically associates with Cr2 promoter (physical association; Cr2 DNA). chromatin immunoprecipitation assay, b cell, spleen, PMID 17140663; chromatin immunoprecipitation assay, splenocyte, spleen, PMID 17513763
- Nfatc4 physically associates with Cr2 promoter (physical association; Cr2 DNA). chromatin immunoprecipitation assay, B cell, spleen, PMID 17513763
- Nfkb2 physically associates with Cr2 promoter (physical association; Cr2 DNA). chromatin immunoprecipitation assay, b cell, spleen, PMID 17140663; chromatin immunoprecipitation assay, splenocyte, spleen, PMID 17513763
- Pax5 physically associates with Cr2 promoter (physical association; Cr2 DNA). chromatin immunoprecipitation assay, b cell, spleen, PMID 17140663; chromatin immunoprecipitation assay, splenocyte, spleen, PMID 17513763
- Pou2f1 physically associates with Cr2 promoter (physical association; Cr2 DNA). chromatin immunoprecipitation assay, b cell, spleen, PMID 17140663; chromatin immunoprecipitation assay, splenocyte, spleen, PMID 17513763
- Rbpj physically associates with Cr2 promoter (physical association; Rbpj DNA, Cr2 DNA). chromatin immunoprecipitation assay, b cell, spleen, PMID 17140663; chromatin immunoprecipitation assay, splenocyte, spleen, PMID 17513763
- Tcf3 physically associates with Cr2 promoter (physical association; Cr2 DNA). chromatin immunoprecipitation assay, b cell, spleen, PMID 17140663; chromatin immunoprecipitation assay, splenocyte, spleen, PMID 17513763
- Yy1 physically associates with Cr2 promoter (physical association; Cr2 DNA). chromatin immunoprecipitation assay, b cell, spleen, PMID 17140663; chromatin immunoprecipitation assay, splenocyte, spleen, PMID 17513763